Nek5 (MGI:MGI:2142824)
GO-CAM causal activity model. Organism: Mus musculus.

Annotated activities:
- Nek5 acts causally upstream of or within positive regulation of striated muscle cell differentiation [PMID 23727203]
- Nek5 acts causally upstream of or within obsolete positive regulation of cysteine-type endopeptidase activity (input Casp3) [PMID 23727203]
- Nek5 has protein kinase activity [PMID 23727203]
Other statements:
- Nek5 has no recorded location [GO_REF:0000015]